MNXR203787: reaction in the MetaNetX namespace

Reaction: AH2 + 3,3',5'-triiodothyronamine = iodide + A + 3',5'-diiodothyronamine
Not balanced or not checked.

The same reaction in each source database:
- Rhea 83799: 3',5'-diiodothyronamine + iodide + A + H(+) = 3,3',5'-triiodothyronamine + AH2
